Organism: Caenorhabditis elegans

Receptors in cell-cell communication lists:
- vab-1 (Ephrin receptor 1): listed by Armingol 2022; Eph receptor signaling; membrane-bound; Ephrin to EphR; literature supported

Ligand: efn-2